1,2-dichloroethylene
organism not stated, Comparative Toxicogenomics Database, MeSH C035384

1,2-dichloroethylene results in decreased activity of protein:
- CYP2E1 (PMID 9458004)
